DPM3, dolichyl-phosphate mannosyltransferase polypeptide 3 (Homo sapiens)

Lipid-related gene in the LIPID MAPS Proteome Database (LMP006110). Gene ID 54344. UniProt Q9P2X0, Q86TM7.

Synonyms: CDG1O
Map Location: 1q22
Summary: Dolichol-phosphate mannose (Dol-P-Man) serves as a donor of mannosyl residues on the lumenal side of the endoplasmic reticulum (ER). Lack of Dol-P-Man results in defective surface expression of GPI-anchored proteins. Dol-P-Man is synthesized from GDP-mannose and dolichol-phosphate on the cytosolic side of the ER by the enzyme dolichyl-phosphate mannosyltransferase. The protein encoded by this gene is a subunit of dolichyl-phosphate mannosyltransferase and acts as a stabilizer subunit of the dolichyl-phosphate mannosyltransferase complex. [provided by RefSeq, Jul 2008]
Disease: Congenital disorder of glycosylation 1O (CDG1O) [MIM:612937]: A multisystem disorder caused by a defect in glycoprotein biosynthesis and characterized by under-glycosylated serum glycoproteins. Congenital disorders of glycosylation result in a wide variety of clinical features, such as defects in the nervous system development, psychomotor retardation, dysmorphic features, hypotonia, coagulation disorders, and immunodeficiency. The broad spectrum of features reflects the critical role of N- glycoproteins during embryonic development, differentiation, and maintenance of cell functions. CDG1O patients have increased serum creatine kinase, dystrophic changes on muscle biopsy, and reduced O-mannosylation of alpha-dystroglycan. {ECO:0000269 PubMed:19576565}. Note=The disease is caused by mutations affecting the gene represented in this entry.
Function: Stabilizer subunit of the dolichol-phosphate mannose (DPM) synthase complex; tethers catalytic subunit DPM1 to the ER. {ECO:0000269 PubMed:10835346}.
Pathway: Protein modification; protein glycosylation.
Similarity: Belongs to the DPM3 family. {ECO:0000305}.
Subcellular Location: Endoplasmic reticulum membrane; Multi-pass membrane protein.
Subunit: Component of the dolichol-phosphate mannose (DPM) synthase complex composed of DPM1, DPM2 and DPM3; in the complex associated with DPM1 via its C-terminal domain and with DPM2 via its N-terminal portion. {ECO:0000269 PubMed:10835346}.
KEGG pathways: Metabolic pathways; N-Glycan biosynthesis
Reactome pathways: Asparagine N-linked glycosylation; Biosynthesis of the N-glycan precursor (dolichol lipid-linked oligosaccharide, LLO) and transfer to a nascent protein; Metabolism of proteins; Post-translational modification: synthesis of GPI-anchored proteins; Post-translational protein modification; Synthesis of dolichyl-phosphate mannose; Synthesis of substrates in N-glycan biosythesis
GO process: carbohydrate metabolic process (NAS); cellular protein metabolic process (TAS); C-terminal protein lipidation (TAS); dolichol-linked oligosaccharide biosynthetic process (TAS); GPI anchor biosynthetic process (IDA); post-translational protein modification (TAS); protein C-linked glycosylation via 2'-alpha-mannosyl-L-tryptophan (TAS); protein mannosylation (TAS); protein N-linked glycosylation via asparagine (TAS); protein O-linked mannosylation (TAS); regulation of protein stability (IPI)
GO component: dolichol-phosphate-mannose synthase complex (IDA); endoplasmic reticulum (IDA); endoplasmic reticulum membrane (TAS); integral component of endoplasmic reticulum membrane (IDA); mannosyltransferase complex (TAS); membrane (IDA)
Domains: Dolichol-phosphate mannosyltransferase subunit 3